Target: RAD21+SMC1A+SMC3+STAG1+STAG3
Organism: Homo sapiens
Identifier: complex of O60216_Q14683_Q8WVM7_Q9UJ98_Q9UQE7

Regulation collected from pathway and interaction resources:
1. MAJIN+TERB1+TERB2 complex activates RAD21+SMC1A+SMC3+STAG1+STAG3 [SIGNOR; PMID 27025256]
2. NIPBL (Nipped-B-like protein) activates RAD21+SMC1A+SMC3+STAG1+STAG3 [SIGNOR; PMID 28914604]
3. SGO1 (Shugoshin 1) activates RAD21+SMC1A+SMC3+STAG1+STAG3 [SIGNOR; PMID 24055156]
4. TERB2 (Telomere repeats-binding bouquet formation protein 2) activates RAD21+SMC1A+SMC3+STAG1+STAG3 [SIGNOR; PMID 27025256]
5. WAPL (Wings apart-like protein homolog) inhibits RAD21+SMC1A+SMC3+STAG1+STAG3 [SIGNOR; PMID 17113138]

Intercellular roles and location: intracellular